Reaction: D-alanine + a nascent peptidoglycan with D,D cross-links (meso-diaminopimelate containing) = a nascent peptidoglycan with (L-alanyl-gamma-D-glutamyl-meso-2,6-diaminopimeloyl-D-alanyl-D-alanine) pentapeptide + a peptidoglycan internal segment with (L-alanyl-gamma-D-glutamyl-meso-2,6-diaminopimeloyl-D-alanine) tetrapeptide
Not balanced or not checked.
Compounds:
- D-alanine (MNXM1105731; chebi:57416), C3H7NO2, charge 0, SMILES C[C@@H]([NH3+])C(=O)[O-]
- a nascent peptidoglycan with D,D cross-links (meso-diaminopimelate containing) (MNXM147993; metacycM:CPD-17932), C129H201N14O47P2*3, charge -6, SMILES [*]O[C@@H]1O[C@H](CO)[C@@H](O[C@@H]2O[C@H](CO)[C@@H](O[*])[C@H](O)[C@H]2NC(C)=O)[C@H](O[C@H](C)C(=O)N[C@@H](C)C(=O)N[C@H](CCC(=O)N[C@@H](CCC[C@@H]([NH3+])C(=O)[O-])C(=O)N[C@H](C)C(=O)N[C@H](CCC[C@H](NC(=O)CC[C@@H](NC(=O)[C@H](C)NC(=O)[C@@H](C)O[C@@H]2[C@@H](NC(C)=O)[C@@H](OP(=O)([O-])OP(=O)([O-])OC/C=C(/C)CC/C=C(/C)CC/C=C(/C)CC/C=C(/C)CC/C=C(/C)CC/C=C(/C)CC/C=C(/C)CC/C=C(/C)CC/C=C(\C)CC/C=C(\C)CCC=C(C)C)O[C@H](CO)[C@H]2O[C@@H]2O[C@H](CO)[C@@H](O[*])[C@H](O)[C@H]2NC(C)=O)C(=O)[O-])C(=O)N[C@H](C)C(=O)[O-])C(=O)[O-])C(=O)[O-])[C@H]1NC(C)=O
- a nascent peptidoglycan with (L-alanyl-gamma-D-glutamyl-meso-2,6-diaminopimeloyl-D-alanyl-D-alanine) pentapeptide (MNXM147022; metacycM:CPD-17927), C95H151N8O28P2*, charge -4, SMILES [*]O[C@H]1[C@H](O)[C@@H](NC(C)=O)[C@H](O[C@H]2[C@H](O[C@H](C)C(=O)N[C@@H](C)C(=O)N[C@H](CCC(=O)N[C@@H](CCC[C@@H]([NH3+])C(=O)[O-])C(=O)N[C@H](C)C(=O)N[C@H](C)C(=O)[O-])C(=O)[O-])[C@@H](NC(C)=O)[C@@H](OP(=O)([O-])OP(=O)([O-])OC/C=C(/C)CC/C=C(/C)CC/C=C(/C)CC/C=C(/C)CC/C=C(/C)CC/C=C(/C)CC/C=C(/C)CC/C=C(/C)CC/C=C(\C)CC/C=C(\C)CCC=C(C)C)O[C@@H]2CO)O[C@@H]1CO
- a peptidoglycan internal segment with (L-alanyl-gamma-D-glutamyl-meso-2,6-diaminopimeloyl-D-alanine) tetrapeptide (MNXM147999; metacycM:CPD-17931), C37H57N7O21*2, charge -2, SMILES [*]O[C@@H]1O[C@H](CO)[C@@H](O[C@@H]2O[C@H](CO)[C@@H](O[*])[C@H](O)[C@H]2NC(C)=O)[C@H](O[C@H](C)C(=O)N[C@@H](C)C(=O)N[C@H](CCC(=O)N[C@@H](CCC[C@@H]([NH3+])C(=O)[O-])C(=O)N[C@H](C)C(=O)[O-])C(=O)[O-])[C@H]1NC(C)=O

The same reaction in each source database:
- MetaCyc: a peptidoglycan internal segment with (L-alanyl-gamma-D-glutamyl-meso-2,6-diaminopimeloyl-D-alanine) tetrapeptide + a nascent peptidoglycan with (L-alanyl-gamma-D-glutamyl-meso-2,6-diaminopimeloyl-D-alanyl-D-alanine) pentapeptide => a nascent peptidoglycan with D,D cross-links (meso-diaminopimelate containing) + D-alanine

Names: peptidoglycan transpeptidase (Gram-negative bacteria); serine-type D-Ala-D-Ala carboxypeptidase
EC numbers: 3.4.16.4 (serine-type D-Ala-D-Ala carboxypeptidase)
Source identifiers: MetaCyc RXN-16659
MetaNetX MNXR120273
